Cholecalciferol
Mus musculus, Comparative Toxicogenomics Database, MeSH D002762

Cholecalciferol results in increased expression of mRNA:
- Ackr3, Acvr1, Aldh3a1, Bambi, Bmp1, Bmp2, Bmpr1a, Brd8, C3, Ccn1, Ccn2, Cdh2, Ceacam1, Cebpd, Col4a1, Crabp1, Crcp, Cripto, Ctnnb1, Cyp26a1, Dab1, Dact1, Dusp6, Enah, Epha4, F2r, F3, Fosb, Fst, Fstl1, Gata6, Hhip, Igf2, Igfbp3, Igfbp4, Itga6, Itgb1, Jak2, Lif, Lrp2, Map2k2, Mapk12, Notch1, P4ha2, Pbx1, Pbx2, Pdgfrb, Peli1, Phtf1, Pitx2, Plat, Plod1, Ptger3, Ptges, Ptgs1, Pth1r, Ramp2, Rbp4, Rock1, Runx1t1, Serpinb2, Serpine1, Serpinh1, Sfrp1, Smad1, Smo, Sox17, Sox4, Sox6, Sox7, Sp2, Srgn, Tgfb2, Tgfbr1, Tgfbr2, Tnfaip2, Tnfaip6, Tnfrsf11b, Tnfrsf19, Tnfrsf9, Tnfsf9, Tob2, Tsc22d1, Wnt4, Wnt5a (PMID 17170073)
- Acsl4, Adarb1, Aldh1a7, Arih1, Arl5a, Bpnt2, Ccng2, Cdkn2b, Cmpk2, Cpne3, Gnai3, Grk5, Hif1a, Hp, Hspa4, Idi1, Ifih1, Iigp1, Klf9, Lamp2, Nckap1, Nfkbiz, Nrdc, Nucks1, Plk2, Pten, Ptgs2, Pum2, Rn18s, Rsad2, Sec14l1, Sf3b1, Ssr1, Ssr3, Tgtp1, Tjp1, Tmem131, Zmynd11 (PMID 16508948)
- Tnfsf11 (PMID 17008384)

Cholecalciferol results in decreased expression of mRNA:
- Ada, Adam8, Agt, Ar, Bcl7c, Ccn1, Ccn2, Ccnd1, Chrne, Cyp1a1, Dusp6, Erf, Etv4, F8a, Fabp5, Fgf8, Flot1, Fosl1, Fpgs, Fzd9, Galk1, H2ac4, Id3, Ier2, Ier3, Kcnab2, Kcnn4, Krt8, Ltb4r1, Map3k6, Mgst3, Mlph, Polr2i, Slc7a7, Tgfb1, Upp1, Wnk2, Zap70, Zbtb17 (PMID 16508948)
- Tnf (PMID 16142846)
- Tnfrsf11b (PMID 17008384)

Cholecalciferol results in increased expression of protein:
- Sox17, Sox7, Wnt4 (PMID 17170073)

Cholecalciferol results in decreased activity of protein:
- Cyp2c29, Cyp3a11 (PMID 18420780)

Interactions in context:
- [Tretinoin co-treated with Cholecalciferol] results in increased expression of BGLAP (PMID 17170073)
- BMP2 protein promotes the reaction [Cholecalciferol results in increased expression of CTNNB1 mRNA] (PMID 17170073)
- [Cholecalciferol co-treated with Tretinoin] affects the localization of CTNNB1 protein (PMID 17170073)
- Tretinoin inhibits the reaction [Cholecalciferol results in increased expression of CTNNB1 mRNA] (PMID 17170073)
- Cholecalciferol inhibits the reaction [Dextran Sulfate results in decreased expression of CYP2R1 protein] (PMID 38588969)
- Cholecalciferol inhibits the reaction [Dextran Sulfate results in decreased expression of HMOX1 protein] (PMID 33974900)
- [Tretinoin co-treated with Cholecalciferol] results in increased expression of IBSP (PMID 17170073)
- Cholecalciferol inhibits the reaction [Dextran Sulfate results in decreased expression of IL10 protein] (PMID 33974900)
- Cholecalciferol inhibits the reaction [bisphenol A results in increased secretion of IL17A protein] (PMID 32702508)
- Cholecalciferol inhibits the reaction [bisphenol A results in increased secretion of IL21 protein] (PMID 32702508)
- Cholecalciferol inhibits the reaction [bisphenol A results in increased secretion of IL23A protein] (PMID 32702508)
- Cholecalciferol inhibits the reaction [bisphenol A results in increased secretion of IL6 protein] (PMID 32702508)
- Cholecalciferol inhibits the reaction [Dextran Sulfate results in increased expression of IL6 protein] (PMID 33974900, 38588969)
- Cholecalciferol inhibits the reaction [Dextran Sulfate results in increased activity of MPO protein] (PMID 33974900)
- [Cholecalciferol co-treated with Dextran Sulfate] results in increased expression of NFE2L2 protein (PMID 33974900)
- Cholecalciferol inhibits the reaction [Dextran Sulfate results in increased phosphorylation of RELA protein] (PMID 33974900)
- Cholecalciferol inhibits the reaction [[Hexachlorobenzene co-treated with Diethylnitrosamine] results in increased expression of RELA protein] (PMID 28634113)
- Cholecalciferol inhibits the reaction [bisphenol A results in increased expression of RORC mRNA alternative form] (PMID 32702508)
- Cholecalciferol promotes the reaction [[RXRB protein binds to VDR protein] which binds to TNFSF11 promoter] (PMID 17008384)
- Cholecalciferol inhibits the reaction [Lipopolysaccharides results in decreased expression of SLC19A1 mRNA] (PMID 25673501)
- Cholecalciferol inhibits the reaction [Lipopolysaccharides results in decreased expression of SLC46A1 mRNA] (PMID 25673501)
- [Hexachlorobenzene co-treated with Diethylnitrosamine co-treated with Cholecalciferol] results in increased expression of TGFA protein (PMID 28634113)
- Cholecalciferol inhibits the reaction [Dextran Sulfate results in increased expression of TNF protein] (PMID 33974900, 38588969)
- Cholecalciferol inhibits the reaction [Lipopolysaccharides results in increased expression of TNF mRNA] (PMID 16142846)
- Decitabine promotes the reaction [Cholecalciferol results in increased expression of TNFSF11 mRNA] (PMID 17008384)
- [bisphenol A co-treated with Cholecalciferol] results in increased expression of VDR mRNA (PMID 32702508)
- [bisphenol A co-treated with Cholecalciferol] results in increased expression of VDR protein (PMID 32702508)
- Cholecalciferol inhibits the reaction [Dextran Sulfate results in decreased expression of VDR protein] (PMID 38588969)
- Cholecalciferol inhibits the reaction [[Hexachlorobenzene co-treated with Diethylnitrosamine] results in increased expression of VDR protein] (PMID 28634113)

Effects on cell and tissue processes:
- Cholecalciferol inhibits the reaction [[Hexachlorobenzene co-treated with Diethylnitrosamine] results in decreased cell population proliferation], in Liver (PMID 28634113)
- Cholecalciferol inhibits the reaction [Lipopolysaccharides results in decreased folic acid transport], in Embryo, Mammalian (PMID 25673501)
- Cholecalciferol inhibits the reaction [[Hexachlorobenzene co-treated with Diethylnitrosamine] results in decreased glutathione biosynthetic process], in Liver (PMID 28634113)
- Cholecalciferol inhibits the reaction [Dextran Sulfate results in decreased glutathione peroxidase activity], in Colon (PMID 33974900)
- Cholecalciferol inhibits the reaction [[Hexachlorobenzene co-treated with Diethylnitrosamine] results in decreased glutathione peroxidase activity], in Liver (PMID 28634113)
- Cholecalciferol inhibits the reaction [Dextran Sulfate results in increased inflammatory response], in Colon (PMID 33974900)
- Cholecalciferol inhibits the reaction [Lipopolysaccharides results in increased inflammatory response], in Placenta (PMID 25673501)
- Cholecalciferol inhibits the reaction [[Dextran Sulfate affects lipid catabolic process] which results in increased abundance of Malondialdehyde], in Colon (PMID 33974900)
- Cholecalciferol inhibits the reaction [[Hexachlorobenzene co-treated with Diethylnitrosamine] results in decreased lipid catabolic process], in Liver (PMID 28634113)
- Cholecalciferol inhibits the reaction [[Dextran Sulfate affects lipopolysaccharide metabolic process] which results in increased abundance of Lipopolysaccharides], in Serum (PMID 38588969)
- Cholecalciferol inhibits the reaction [[Dextran Sulfate affects lipopolysaccharide metabolic process] which results in increased abundance of Lipopolysaccharides], in Liver (PMID 38588969)
- Cholecalciferol inhibits the reaction [Dextran Sulfate results in decreased superoxide dismutase activity], in Colon (PMID 33974900)
- Cholecalciferol inhibits the reaction [bisphenol A results in increased T-helper 17 cell lineage commitment], in Spleen (PMID 32702508)
